a 3-amino-5-hydroxybenzoyl-[naphthomycin PKS] (cpd48587) in ModelSEED biochemistry

formula C21H31N4O10PR2S, charge 0; SMILES *[NH2+][C@@H](COP(=O)([O-])OCC(C)(C)[C@@H](O)C(=O)NCCC(=O)NCCSC(=O)c1cc(N)cc(O)c1)C(*)=O

MetaCyc Amino-Hydroxybenzoyl-Naphthomycin-PKS

Formed in:
- ATP + AHBA + Polyketide-ACP-Proteins <=> PPi + AMP + a 3-amino-5-hydroxybenzoyl-[naphthomycin PKS] (rxn57770)
Consumed in:
- NADPH + 4 H+ + Malonyl-CoA + 2 D-methylmalonyl-CoA + a 3-amino-5-hydroxybenzoyl-[naphthomycin PKS] <=> NADP + 3 CoA + 3 CO2 + a tetraketide-[naphthomycin PKS] (rxn57492)